Organism: Homo sapiens
Source: DisGeNet, disease

Members (4):
- AGT, FZD4, LRP5, NDP

Category: Retinopathy of Prematurity